Adenylate cyclase type 4 (gene ADCY4, UniProt Q8NFM4, HMDBP00705, locus 14q12); also called ATP pyrophosphate-lyase 4, Adenylate cyclase type IV, Adenylyl cyclase 4

Organism: Homo sapiens
EC: 4.6.1.1
Location: Membrane; Multi-pass membrane protein
General function: Involved in phosphorus-oxygen lyase activity
Specific function: This is a membrane-bound, calmodulin-insensitive adenylyl cyclase (By similarity).
Domains: DUF1053 (PF06327), Guanylate_cyc (PF00211)

Reactions:
reaction R00089 (experimental data)
reaction R00434 (experimental data)

Pathways:
Bile secretion (map04976); Calcium signaling pathway (map04020); Chemokine signaling pathway (map04062); Cholinergic synapse (map04725); Circadian entrainment (map04713); Dilated cardiomyopathy (map05414); GABAergic synapse (map04727); Gap junction (map04540); Gastric acid secretion (map04971); Glutamatergic synapse (map04724); GnRH signaling pathway (map04912); Human T-cell leukemia virus 1 infection (map05166); Insulin secretion (map04911); Melanogenesis (map04916); Morphine addiction (map05032); Oocyte meiosis (map04114); Pancreatic secretion (map04972); Progesterone-mediated oocyte maturation (map04914); Purine metabolism (map00230); Retrograde endocannabinoid signaling (map04723); Salivary secretion (map04970); Taste transduction (map04742); Vascular smooth muscle contraction (map04270)

Associated metabolites:
Calcium; Magnesium; Cyclic AMP; Pyruvic acid; Pyrophosphate; Adenosine triphosphate; NAD; Guanosine triphosphate; Cyclic GMP; NADH; Phosphate

Gene Ontology:
Biological process: transmembrane transport; epidermal growth factor receptor signaling pathway; cellular response to glucagon stimulus; adenylate cyclase-inhibiting G-protein coupled receptor signaling pathway; adenylate cyclase-activating G-protein coupled receptor signaling pathway; fibroblast growth factor receptor signaling pathway; intracellular signal transduction; nerve growth factor receptor signaling pathway; synaptic transmission; water transport; activation of protein kinase A activity; activation of phospholipase C activity; energy reserve metabolic process
Cellular component: dendrite; integral to membrane; cytoplasm; plasma membrane
Component: integral to membrane; intrinsic to membrane; membrane part; cell part
Function: catalytic activity; lyase activity; cyclase activity; adenylate cyclase activity; phosphorus-oxygen lyase activity
Molecular function: ATP binding; metal ion binding; adenylate cyclase activity
Process: nucleoside monophosphate biosynthetic process; metabolic process; nitrogen compound metabolic process; nucleoside monophosphate metabolic process; cellular nitrogen compound metabolic process; nucleobase, nucleoside, nucleotide and nucleic acid metabolic process; nucleobase, nucleoside and nucleotide metabolic process; nucleoside phosphate metabolic process; nucleotide metabolic process; signaling pathway; signaling; intracellular signaling pathway; cyclic nucleotide biosynthetic process

References:
PMID 14702039, PMID 15489334, PMID 12503609